Pathway figure: Protein interaction pathway produced by combining known protein–protein interactions from the literature
Paper: Modeling Protein Expression and Protein Signaling Pathways. Donatello Telesca, et al. J Am Stat Assoc. 2011;107(500):1372-1384. PMC4523312, F2
Candidate Homo sapiens genes, from OCR of the figure and alias matching: RHO, IRS1, CDC42, PTEN, BAD, STAT3, MTOR, BCL2, MCL1, BAX, FOS, CCND1, ATF2

Caption: A protein interaction pathway produced by combining known protein–protein interactions from the literature. This network wiring diagram shows the connectivity of the receptor tyrosine kinase to the MAPK (mitogen-activated protein kinase), Akt, STAT, Bcl-2 (B-cell lymphoma 2), and p53 signaling proteins. (We are able to measure a large percentage of the molecules using the RPPA for AML patients. The relationships between proteins suggested in this diagram will be considered as prior information for the proposed probability model.) The online version of this figure is in color.
